A compound

Properties:
* Formula: C27H46O3
* Exact mass: 418.3447
* Mol weight: 418.6523

Reactions:
* 4-Cholesten-7alpha,12alpha-diol-3-one + Reduced acceptor <=> this compound + Acceptor (R04827, EC 1.3.99.5)

Classification:
* Lipids > ST  Sterol lipids > ST04 Bile acids and derivatives > ST0403 C27 bile acids, alcohols, and derivatives

The compound described above: 7alpha,12alpha-Dihydroxy-5alpha-cholestan-3-one
KEGG compound C05458

Cross-references:
* PubChem: 7819
* ChEBI: 2287
* LIPIDMAPS: LMST04030135
* 3DMET: B05036
* NIKKAJI: J2.755.971I
